EC 1.5.1.33: pteridine reductase

Other names: pteridine reductase 1; PTR1
Class: Oxidoreductases (EC 1.-.-.-) > Acting on the CH-NH group of donors (EC 1.5.-.-) > With NAD(+) or NADP(+) as acceptor (EC 1.5.1.-)
Reaction catalysed:
- (6R)-L-erythro-5,6,7,8-tetrahydrobiopterin + 2 NADP(+) = L-erythro-biopterin + 2 NADPH + 2 H(+)
Rhea reactions: (6R)-L-erythro-5,6,7,8-tetrahydrobiopterin + 2 NADP(+) = L-erythro-biopterin + 2 NADPH + 2 H(+) (RHEA:19509)
Comments:
- The enzyme from Leishmania (both amastigote and promastigote forms) catalyzes the NADPH-dependent reduction of folate and a wide variety of unconjugated pterins, including biopterin, to their tetrahydro forms.
- It also catalyzes the reduction of 7,8-dihydropterins and 7,8-dihydrofolate to their tetrahydro forms.
- In contrast to EC 1.5.1.3 and EC 1.5.1.34, pteridine reductase will not catalyze the reduction of the quinonoid form of dihydrobiopterin.
- The enzyme is specific for NADPH; no activity has been detected with NADH.
- It also differs from EC 1.5.1.3 in being specific for the B side of NADPH.
- Formerly EC 1.1.1.253.
Pathways recorded on its proteins:
- Cofactor biosynthesis; tetrahydrobiopterin biosynthesis; tetrahydrobiopterin from biopterin (2)

Swiss-Prot proteins (2 in 2 organisms):
- Leishmania major: PTR1 (Q01782)
- Leishmania tarentolae (Sauroleishmania tarentolae): PTR1 (P42556)
